MNXR175130: xenobiotic-transporting ATPase

Reaction: H(+) (MNXM1) [side 1] + ADP (MNXM40333) [side 1] + gentamycin C2a (MNXM98396) [side 2] + phosphate (MNXM9) [side 1] = ATP (MNXM3) [side 1] + gentamycin C2a (MNXM98396) [side 1] + H2O (WATER) [side 1]
Mass and charge balanced. Transport between compartments.
Compounds:
- H(+) (MNXM1; mnx:PROTON), H, charge 1, SMILES [H+]
- ADP (MNXM40333; chebi:456216), C10H12N5O10P2, charge -3, SMILES NC1=NC=NC2=C1N=CN2[C@@H]1O[C@H](COP(=O)([O-])OP(=O)([O-])[O-])[C@@H](O)[C@H]1O
- gentamycin C2a (MNXM98396; chebi:231950), C20H46N5O7, charge 5, SMILES C[NH2+][C@@H]1[C@@H](O)[C@@H](O[C@@H]2[C@@H](O)[C@H](O[C@H]3O[C@H]([C@H](C)[NH3+])CC[C@H]3[NH3+])[C@@H]([NH3+])C[C@H]2[NH3+])OC[C@]1(C)O
- phosphate (MNXM9; chebi:43474), HO4P, charge -2, SMILES [H]OP(=O)([O-])[O-]
- ATP (MNXM3; chebi:30616), C10H12N5O13P3, charge -4, SMILES NC1=NC=NC2=C1N=CN2[C@@H]1O[C@H](COP(=O)([O-])OP(=O)([O-])OP(=O)([O-])[O-])[C@@H](O)[C@H]1O
- H2O (WATER; mnx:WATER), H2O, charge 0, SMILES [H]O[H]
EC numbers: 3.6.3.44 (Transferred entry: 7.6.2.2)

The same reaction in each source database:
- ModelSEED rxn18828 (xenobiotic-transporting ATPase; 3.6.3.44-RXN.ce.metaexp.CPD-14212_CPD-14212; ATP phosphohydrolase (steroid-exporting); ATP phosphohydrolase (xenobiotic-exporting); MDR protein; P-glycoprotein; PDR protein; multidrug-resistance protein; pleiotropic-drug-resistance protein; steroid-transporting ATPase): H2O [inside] + ATP [inside] + gentamicin C2a [inside] = ADP [inside] + Phosphate [inside] + H+ [inside] + gentamicin C2a [outside]
